Reaction: an omega-hydroxy fatty acyl-CoA (MNXM1091408) + diphosphate (MNXM11) + AMP (MNXM728294) = ATP (MNXM3) + CoA (MNXM727276) + an omega-hydroxy fatty acid (MNXM729098)
Not balanced or not checked.
Compounds:
- an omega-hydroxy fatty acyl-CoA (MNXM1091408; metacycM:Omega-hydroxy-fatty-acyl-coa), C22H32N7O18P3S*, charge -4, SMILES CC(C)(COP(=O)([O-])OP(=O)([O-])OC[C@H]1O[C@@H](N2C=NC3=C2N=CN=C3N)[C@H](O)[C@@H]1OP(=O)([O-])[O-])[C@@H](O)C(=O)NCCC(=O)NCCSC(=O)[*]O
- diphosphate (MNXM11; chebi:33019), HO7P2, charge -3, SMILES [H]OP(=O)([O-])OP(=O)([O-])[O-]
- AMP (MNXM728294; chebi:456215), C10H12N5O7P, charge -2, SMILES NC1=NC=NC2=C1N=CN2[C@@H]1O[C@H](COP(=O)([O-])[O-])[C@@H](O)[C@H]1O
- ATP (MNXM3; chebi:30616), C10H12N5O13P3, charge -4, SMILES NC1=NC=NC2=C1N=CN2[C@@H]1O[C@H](COP(=O)([O-])OP(=O)([O-])OP(=O)([O-])[O-])[C@@H](O)[C@H]1O
- CoA (MNXM727276; chebi:57287), C21H32N7O16P3S, charge -4, SMILES CC(C)(COP(=O)([O-])OP(=O)([O-])OC[C@H]1O[C@@H](N2C=NC3=C2N=CN=C3N)[C@H](O)[C@@H]1OP(=O)([O-])[O-])[C@@H](O)C(=O)NCCC(=O)NCCS
- an omega-hydroxy fatty acid (MNXM729098; chebi:76307), C2H3O3*, charge -1, SMILES O=C([O-])[*]CO

The same reaction in each source database:
- MetaCyc: coenzyme A + an omega-hydroxy long-chain fatty acid + ATP => a long-chain omega-hydroxy fatty acyl-CoA + diphosphate + AMP
- ModelSEED: ATP + CoA + OMEGA-HYDROXY-FATTY-ACID = PPi + AMP + Omega-Hydroxy-Long-Chain-Fatty-Acyl-Coa

Names: butanoate:CoA ligase (AMP-forming)
EC numbers: 6.2.1
Source identifiers: MetaCyc RXN-12185, ModelSEED rxn43961
MetaNetX MNXR117402
